Automatic matches of the figure's words to Homo sapiens gene names (unchecked): TNF, NFKB1, IL1B, IL6, BTF3P11, TNFRSF11B, RELA, SYT1, GORASP1, WNK1, TNFRSF11A, TNFSF11

Caption: Bifidobacterium mainly produces SCFA, Eq and EPS. These three substances inhibit the TNF-α/NF-κB signaling pathway, reduces the production of inflammatory mediators, and blocks the activation of inflammatory mediators, thereby preventing the formation of OC. SCFA can promote the production of Treg cells, indirectly inhibit the TNF-α/NF-κB signaling pathway, and also regulate OC formation through Treg cells. In addition, SCFA plays a role in the maintenance of the intestinal mucosal barrier, blocking the entry of inflammatory factors into the bloodstream, and reducing inflammation, leading to the inhibition of OC formation. More importantly, it has been shown that SCFA also increases the production of OPG. Eq also decreases the production of inflammatory factors, such as IL-6, inhibits RANK and RANKL, and can upregulate OPG expression. EPS mainly inhibits the production of inflammatory factors.
Paper: Effect of Bifidobacterium on osteoclasts: TNF-α/NF-κB inflammatory signal pathway-mediated mechanism. Yue Wu, et al. Front Endocrinol (Lausanne). 2023;14:1109296. PMC10034056, F3
Pathway figure: Effect of Bifidobacterium on osteoclasts: TNFA/NFKB inflammatory signal pathway-mediated mechanism
